Pathway: dUMP biosynthesis
Organism: Clostridioides difficile (strain 630) (Peptoclostridium difficile)

Class: Pyrimidine metabolism

Sub-pathway: dUMP from dCTP (dUTP route)
Step 2 of 2: Deoxyuridine 5'-triphosphate nucleotidohydrolase, gene dut (CD630_24030), UniProt Q181Y7, EC 3.6.1.23
  dUTP + H2O = dUMP + diphosphate + H(+) [RHEA:10248]
  Cofactors: Mg(2+)
  Evidence for the pathway: by sequence model
